Pathway: UDP-N-acetyl-alpha-D-glucosamine biosynthesis
Organism: Streptococcus pyogenes serotype M12 (strain MGAS2096)

Class: Nucleotide-sugar biosynthesis

Sub-pathway: N-acetyl-alpha-D-glucosamine 1-phosphate from alpha-D-glucosamine 6-phosphate (route II)
Step 2 of 2: Bifunctional protein GlmU, gene glmU (MGAS2096_Spy0381), UniProt Q1JD75, EC 2.7.7.23, 2.3.1.157
  alpha-D-glucosamine 1-phosphate + acetyl-CoA = N-acetyl-alpha-D-glucosamine 1-phosphate + CoA + H(+) [RHEA:13725]
  N-acetyl-alpha-D-glucosamine 1-phosphate + UTP + H(+) = UDP-N-acetyl-alpha-D-glucosamine + diphosphate [RHEA:13509]
  Cofactors: Mg(2+)
  Location: Cytoplasm
  Evidence for the pathway: by sequence model

Sub-pathway: UDP-N-acetyl-alpha-D-glucosamine from N-acetyl-alpha-D-glucosamine 1-phosphate
Step 1 of 1: Bifunctional protein GlmU, gene glmU (MGAS2096_Spy0381), UniProt Q1JD75, EC 2.7.7.23, 2.3.1.157
  alpha-D-glucosamine 1-phosphate + acetyl-CoA = N-acetyl-alpha-D-glucosamine 1-phosphate + CoA + H(+) [RHEA:13725]
  N-acetyl-alpha-D-glucosamine 1-phosphate + UTP + H(+) = UDP-N-acetyl-alpha-D-glucosamine + diphosphate [RHEA:13509]
  Cofactors: Mg(2+)
  Location: Cytoplasm
  Function: Catalyzes the last two sequential reactions in the de novo biosynthetic pathway for UDP-N-acetylglucosamine (UDP-GlcNAc). The C-terminal domain catalyzes the transfer of acetyl group from acetyl coenzyme A to glucosamine-1-phosphate (GlcN-1-P) to produce N-acetylglucosamine-1-phosphate (GlcNAc-1-P), which is converted into UDP-GlcNAc by the transfer of uridine 5-monophosphate (from uridine 5-triphosphate), a reaction catalyzed by the N-terminal domain.
  Evidence for the pathway: by sequence model
